ODF2: innate immunity interactions
Curated in InnateDB. Organism: Homo sapiens.

- APP physically associates with ODF2 (physical association). protein array, PMID 21832049